NDP: innate immunity interactions
Curated in InnateDB. Organism: Homo sapiens.

NDP (Norrin) physically associates with FZD4 (physical association). competition binding, fibroblast, kidney, PMID 21856951